One subsystem of OptFlux repository model iAbaylyiV4, a genome-scale metabolic model of Acinetobacter baylyi ADP1: 1 reaction and 1 gene.
The model file names no subsystems; reactions are grouped by the subsystem or pathway that their identifiers have in BiGG, VMH, KEGG or MetaCyc, so a group may be only a fragment of its pathway.

1. d-cysteine desulfhydrase
   d-cysteine + h2o -> nh4+ + h2s + pyruvate  (cytosol)
   Genes: ACIAD_RS03450

Subsystem: Cysteine and methionine metabolism